ganglioside Fuc-GM1 (cpd41632) in ModelSEED biochemistry

formula C47H76N3O35R2, charge -1; SMILES *C(=O)N[C@@H](CO[C@@H]1O[C@H](CO)[C@@H](O[C@@H]2O[C@H](CO)[C@H](O[C@@H]3O[C@H](CO)[C@H](O)[C@H](O[C@@H]4O[C@H](CO)[C@H](O)[C@H](O)[C@H]4O[C@@H]4O[C@@H](C)[C@@H](O)[C@@H](O)[C@@H]4O)[C@H]3NC(C)=O)[C@H](O[C@]3(C(=O)[O-])C[C@H](O)[C@@H](NC(C)=O)[C@H]([C@H](O)[C@H](O)CO)O3)[C@H]2O)[C@H](O)[C@H]1O)[C@@H](*)O

Synonyms: alpha-L-Fuc-(1->2)-beta-D-Gal-(1->3)-beta-D-GlcNAc-(1->4)-[alpha-Neu5Ac-(2->3)]-beta-D-Gal-(1->4)-beta-D-Glc-(1<->1')-Cer(1-); alpha-L-Fucp-(1->2)-beta-D-Galp-(1->3)-beta-D-GlcpNAc-(1->4)-[alpha-Neup5Ac-(2->3)]-beta-D-Galp-(1->4)-beta-D-Glcp-(1<->1')-Cer(1-); alpha-L-fucosyl-(1->2)-beta-D-galactosyl-(1->3)-beta-D-N-acetylgalactosaminyl-(1->4)-[alpha-N-acetylneuraminosyl-(2->3)]-beta-D-galactosyl-(1->4)-beta-D-glucosyl-(1<->1')-ceramide(1-); alpha-L-fucosyl-(1->2)-beta-D-galactosyl-(1->3)-beta-D-N-acetylgalactosaminyl-(1->4)-[alpha-N-acetylneuraminosyl-(2->3)]-beta-D-galactosyl-(1->4)-beta-D-glucosylceramide(1-)

ChEBI 90189

Formed in:
- GDP-beta-L-fucose + ganglioside GM1 <=> GDP + H+ + ganglioside Fuc-GM1 (rxn52592)
Consumed in:
- H2O + ganglioside Fuc-GM1 <=> alpha-Fuc-(1->2)-beta-Gal-(1->3)-beta-GalNAc-(1->4)-[alpha-Neu5Ac-(2->3)]-beta-Gal-(1->4)-Glc + an N-acyl-sphingoid base (rxn55889)